Regulated entity: PHF2
Type: protein
Organism: Homo sapiens
Identifier: O75151
Protein name: Lysine-specific demethylase PHF2

Curated causal relations that act on it:
1. ARID5B (AT-rich interactive domain-containing protein 5B) up-regulates the activity of PHF2 by binding.
  Evidence (PMID 21532585; Homo sapiens, HEK-293 cell): We found that phosphorylated PHF2 then associates with ARID5B, a DNA-binding protein, and induce demethylation of methylated ARID5B. Assembly of the PHF2–ARID5B complex, its recruitment to target promoters, and its H3H9Me2 demethylase activity were dependent on PKA activity.
2. 2-oxoglutarate(2-) (small molecule) up-regulates the activity of PHF2 by chemical activation.
  Evidence (PMID 29981745): Histone lysine demethylases (KDMs) are 2-oxoglutarate-dependent dioxygenases (2-OGDDs) that regulate gene expression by altering chromatin structure.  2-OG is a central intermediate of the Krebs cycle, where it is produced by isocitrate dehydrogenase (IDH) isoenzymes 2 and 3.
3. PKA (protein family: PRKACA, PRKACG, PRKACB) up-regulates the activity of PHF2 by phosphorylation at Ser757 (NARVKKEsGSSAAGI), Ser1056 (FLTQRRPsASSPNNN), Ser954 (QKSKKKKsAKRKLTP), Ser899 (RSKKRKGsDDAPYSP).
  Evidence (PMID 21532585; Homo sapiens, HEK-293 cell): PHF2, a jmjC demethylase, is enzymatically inactive by itself, but becomes an active H3K9Me2 demethylase through PKA-mediated phosphorylation. We found that phosphorylated PHF2 then associates with ARID5B, a DNA-binding protein, and induce demethylation of methylated ARID5B. This modification leads to targeting of the PHF2-ARID5B complex to its target promoters, where it removes the repressive H3K9Me2 mark. Replacement of all of four serine residues by alanines (4SA: Ser 757/Ser 899/Ser 954/Ser 1056) fully abrogated PKA phosphorylation of PHF2 (Fig. 2h).